Pathway figure: Regulation of the gut microbiome on ferroptosis in neurodegenerative diseases
Paper: Interactions between the gut microbiome and ferroptosis in degenerative diseases: Novel mechanisms and potential therapeutic strategies. Yue Chen, et al. Acta Pharm Sin B. 2026 May;16(5). PMC13198246, F2
Automatic matches of the figure's words to Homo sapiens gene names (unchecked): SIRT1, GPX4, ACSL4, ZFP36, STAT3

Caption: The regulation of the gut microbiome on ferroptosis in neurodegenerative diseases. NRF2–GPX4 and NRF2–ACSL4 pathways are the core mechanisms of ferroptosis. Gut microbiome, including Bacteroides ovatus and L. lactis MG1363-pMG36eGLP-1, as well as metabolites, such as butyrate, Thonningianin A, and β-hydroxybutyrate, regulate ferroptosis-related pathways, and are implicated in neurodegenerative disorders, including Tau-containing neurofibrillary tangle, amyloid-β plaque, dopamine neuronal loss, and Lewy bodies. Created in https://BioRender.com
